MNXR172522: alcohol dehydrogenase (azurin)

Reaction: ADH IIB + Oxidized azurin = Enzyme-ligand complex
Not balanced or not checked.
Compounds:
- ADH IIB (MNXM1099970; sabiorkM:30546)
- Oxidized azurin (MNXM731169; sabiorkM:7865)
- Enzyme-ligand complex (MNXM162296; sabiorkM:29030)
EC numbers: 1.1.9.1 (alcohol dehydrogenase (azurin))

The same reaction in each source database:
- SABIO-RK 14687: Oxidized azurin + ADH IIB = Enzyme-ligand complex
